Reaction catalysed:
- S-ubiquitinyl-[E2 ubiquitin-conjugating enzyme]-L-cysteine + [acceptor protein]-L-lysine = [E2 ubiquitin-conjugating enzyme]-L-cysteine + N(6)-ubiquitinyl-[acceptor protein]-L-lysine
Pathways recorded on its proteins:
- Protein modification; protein ubiquitination (115)

Swiss-Prot proteins (131 in 40 organisms):
- Arabidopsis thaliana (Mouse-ear cress): UPL1 (Q8GY23), UPL2 (Q8H0T4), UPL3 (Q6WWW4), UPL4 (Q9LYZ7), UPL5 (Q9SU29), UPL6 (Q8RWB8), UPL7 (Q9SCQ2)
- Aspergillus clavatus (strain ATCC 1007 / CBS 513.65 / DSM 816 / NCTC 3887 / NRRL 1 / QM 1276 / 107): hulA (A1CQG2)
- Aspergillus fischeri (strain ATCC 1020 / DSM 3700 / CBS 544.65 / FGSC A1164 / JCM 1740 / NRRL 181 / WB 181) (Neosartorya fischeri): hulA (A1D3C5)
- Aspergillus flavus (strain ATCC 200026 / FGSC A1120 / IAM 13836 / NRRL 3357 / JCM 12722 / SRRC 167): hulA (B8N7E5)
- Aspergillus fumigatus (strain ATCC MYA-4609 / CBS 101355 / FGSC A1100 / Af293) (Neosartorya fumigata): hulA (Q4WTF3)
- Aspergillus fumigatus (strain CBS 144.89 / FGSC A1163 / CEA10) (Neosartorya fumigata): hulA (B0XQ72)
- Aspergillus nidulans (strain FGSC A4 / ATCC 38163 / CBS 112.46 / NRRL 194 / M139) (Emericella nidulans): hulA (Q5BDP1)
- Aspergillus niger (strain ATCC MYA-4892 / CBS 513.88 / FGSC A1513): hulA (A2QQ28)
- Aspergillus oryzae (strain ATCC 42149 / RIB 40) (Yellow koji mold): hulA (Q2UBP1)
- Aspergillus terreus (strain NIH 2624 / FGSC A1156): hulA (Q0CCL1)
- Bos taurus (Bovine): HACE1 (F1N6G5), TRIP12 (E1B7Q7), UBE3D (Q1JQA1)
- Caenorhabditis elegans: etc-1 (O17736), hecd-1 (V6CLA2), hecw-1 (Q09291), wwp-1 (Q9N2Z7)
- Danio rerio (Zebrafish) (Brachydanio rerio): hace1 (F8W2M1), smurf2 (A9JRZ0), trip12 (F1RCR6)
- Dictyostelium discoideum (Social amoeba): DDB_G0276527 (Q8SSY6)
- Drosophila melanogaster (Fruit fly): HERC2 (Q9VR91), hyd (P51592), Nedd4 (Q9VVI3), Smurf (Q9V853), Su(dx) (Q9Y0H4), Ufd4 (Q9VL06)
- Eremothecium gossypii (strain ATCC 10895 / CBS 109.51 / FGSC 9923 / NRRL Y-1056) (Yeast) (Ashbya gossypii): HUL4 (Q757T0), TOM1 (Q756G2)
- Gallus gallus (Chicken): G2E3 (Q5F4A1), HACE1 (E1C656)
- Homo sapiens (Human): AREL1 (O15033), G2E3 (Q7L622), HACE1 (Q8IYU2), HECTD1 (Q9ULT8), HECTD2 (Q5U5R9), HECTD3 (Q5T447), HECTD4 (Q9Y4D8), HECW1 (Q76N89), HECW2 (Q9P2P5), HERC1 (Q15751), HERC2 (O95714), HERC3 (Q15034), HERC4 (Q5GLZ8), HUWE1 (Q7Z6Z7), ITCH (Q96J02), NEDD4L (Q96PU5), NEDD4 (P46934), SMURF1 (Q9HCE7), SMURF2 (Q9HAU4), TRIP12 (Q14669), UBE3A (Q05086), UBE3B (Q7Z3V4), UBE3C (Q15386), UBE3D (Q7Z6J8), UBR5 (O95071), WWP1 (Q9H0M0), WWP2 (O00308)
- Macaca fascicularis (Crab-eating macaque) (Cynomolgus monkey): G2E3 (Q4R9C4)
- Mus musculus (Mouse): Arel1 (Q8CHG5), G2e3 (Q5RJY2), Hace1 (Q3U0D9), Hectd1 (Q69ZR2), Hectd2 (Q8CDU6), Hectd3 (Q3U487), Hecw1 (Q8K4P8), Hecw2 (Q6I6G8), Herc2 (Q4U2R1), Herc4 (Q6PAV2), Huwe1 (Q7TMY8), Itch (Q8C863), Nedd4l (Q8CFI0), Nedd4 (P46935), Smurf1 (Q9CUN6), Smurf2 (A2A5Z6), Trip12 (G5E870), Ube3a (O08759), Ube3b (Q9ES34), Ube3c (Q80U95), Ube3d (Q8BX13), Ubr5 (Q80TP3), Wwp1 (Q8BZZ3), Wwp2 (Q9DBH0)
- Neurospora crassa (strain ATCC 24698 / 74-OR23-1A / CBS 708.71 / DSM 1257 / FGSC 987): B11B22.010 (Q9P4Z1)
- Plasmodium falciparum (isolate 3D7): PFF1365c (C6KTB7)
- Pongo abelii (Sumatran orangutan) (Pongo pygmaeus abelii): HECTD2 (Q5RD78), NEDD4L (Q5RBF2), UBE3D (Q5RFG8)
- Rattus norvegicus (Rat): Hace1 (D3ZBM7), Herc4 (Q5PQN1), Huwe1 (P51593), Nedd4 (Q62940), Trip12 (F1LP64), Ube3d (Q3T1H6), Ubr5 (Q62671)
- Saccharomyces cerevisiae (strain ATCC 204508 / S288c) (Baker's yeast): HUL4 (P40985), HUL5 (P53119), RSP5 (P39940), TOM1 (Q03280), UFD4 (P33202)
- Salmonella agona (strain SL483): sopA (B5EX33)
- Salmonella choleraesuis (strain SC-B67): sopA (Q57MS9)
- Salmonella dublin: sopA (Q9S4P4)
- Salmonella dublin (strain CT_02021853): sopA (B5FM34)
- Salmonella enteritidis PT4 (strain P125109): sopA (B5QZK6)
- Salmonella heidelberg (strain SL476): sopA (B4T918)
- Salmonella newport (strain SL254): sopA (B4SX34)
- Salmonella schwarzengrund (strain CVM19633): sopA (B4TMK5)
- Salmonella typhimurium (strain 14028s / SGSC 2262): sopA (D0ZMG9)
- Salmonella typhimurium (strain D23580): sopA (C9X8K0)
- Salmonella typhimurium (strain LT2 / SGSC1412 / ATCC 700720): sopA (Q8ZNR3)
- Schizosaccharomyces pombe (strain 972 / ATCC 24843) (Fission yeast): mug30 (O94275), ptr1 (O13834), pub1 (Q92462), pub2 (Q9UTG2), pub3 (O14326), SPAC12B10.01c (Q10435), SPAC167.07c (Q1K9C4)
- Thermochaetoides thermophila (strain DSM 1495 / CBS 144.50 / DAOM 24625 / IMI 039719) (Chaetomium thermophilum): RSP5 (G0S9J5)
- Xenopus laevis (African clawed frog): hace1 (Q6DCL5), smurf1 (Q9PUN2), smurf2 (Q2TAS2)
- Xenopus tropicalis (Western clawed frog) (Silurana tropicalis): hace1 (Q28BK1), trip12 (B4F6W9), ube3b (Q08CZ0)

This is EC 2.3.2.26, HECT-type E3 ubiquitin transferase.
Other names: HECT E3 ligase; ubiquitin transferase HECT-E3
Class: Transferases (EC 2.-.-.-) > Acyltransferases (EC 2.3.-.-) > Aminoacyltransferases (EC 2.3.2.-)
Comments:
- In the first step the enzyme transfers ubiquitin from the E2 ubiquitin-conjugating enzyme (EC 2.3.2.23) to a cysteine residue in its HECT domain (which is located in the C-terminal region), forming a thioester bond.
- In a subsequent step the enzyme transfers the ubiquitin to an acceptor protein, resulting in the formation of an isopeptide bond between the C-terminal glycine residue of ubiquitin and the epsilon-amino group of an L-lysine residue of the acceptor protein. cf. EC 2.3.2.27 and EC 2.3.2.31.
